Pathway: galactarate degradation
Organism: Salmonella agona (strain SL483)

Class: Carbohydrate acid metabolism

Sub-pathway: D-glycerate from galactarate
Step 2 of 3: 5-keto-4-deoxy-D-glucarate aldolase, gene garL (SeAg_B3439), UniProt B5F6Q5, EC 4.1.2.20
  5-dehydro-4-deoxy-D-glucarate = 2-hydroxy-3-oxopropanoate + pyruvate [RHEA:27726]
  2-dehydro-3-deoxy-D-glucarate = 2-hydroxy-3-oxopropanoate + pyruvate [RHEA:10268]
  Cofactors: Mg(2+)
  Function: Catalyzes the reversible retro-aldol cleavage of both 5-keto-4-deoxy-D-glucarate and 2-keto-3-deoxy-D-glucarate to pyruvate and tartronic semialdehyde.
  Evidence for the pathway: by sequence model
